Pathway: UDP-N-acetyl-alpha-D-glucosamine biosynthesis
Organism: Exiguobacterium sp. (strain ATCC BAA-1283 / AT1b)

Class: Nucleotide-sugar biosynthesis

Sub-pathway: N-acetyl-alpha-D-glucosamine 1-phosphate from alpha-D-glucosamine 6-phosphate (route II)
Step 2 of 2: Bifunctional protein GlmU, gene glmU (EAT1b_1688), UniProt C4KZV1, EC 2.7.7.23, 2.3.1.157
  alpha-D-glucosamine 1-phosphate + acetyl-CoA = N-acetyl-alpha-D-glucosamine 1-phosphate + CoA + H(+) [RHEA:13725]
  N-acetyl-alpha-D-glucosamine 1-phosphate + UTP + H(+) = UDP-N-acetyl-alpha-D-glucosamine + diphosphate [RHEA:13509]
  Cofactors: Mg(2+)
  Location: Cytoplasm
  Function: Catalyzes the last two sequential reactions in the de novo biosynthetic pathway for UDP-N-acetylglucosamine (UDP-GlcNAc). The C-terminal domain catalyzes the transfer of acetyl group from acetyl coenzyme A to glucosamine-1-phosphate (GlcN-1-P) to produce N-acetylglucosamine-1-phosphate (GlcNAc-1-P), which is converted into UDP-GlcNAc by the transfer of uridine 5-monophosphate (from uridine 5-triphosphate), a reaction catalyzed by the N-terminal domain.
  Evidence for the pathway: by sequence model

Sub-pathway: UDP-N-acetyl-alpha-D-glucosamine from N-acetyl-alpha-D-glucosamine 1-phosphate
Step 1 of 1: Bifunctional protein GlmU, gene glmU (EAT1b_1688), UniProt C4KZV1, EC 2.7.7.23, 2.3.1.157
  alpha-D-glucosamine 1-phosphate + acetyl-CoA = N-acetyl-alpha-D-glucosamine 1-phosphate + CoA + H(+) [RHEA:13725]
  N-acetyl-alpha-D-glucosamine 1-phosphate + UTP + H(+) = UDP-N-acetyl-alpha-D-glucosamine + diphosphate [RHEA:13509]
  Cofactors: Mg(2+)
  Location: Cytoplasm
  Function: Catalyzes the last two sequential reactions in the de novo biosynthetic pathway for UDP-N-acetylglucosamine (UDP-GlcNAc). The C-terminal domain catalyzes the transfer of acetyl group from acetyl coenzyme A to glucosamine-1-phosphate (GlcN-1-P) to produce N-acetylglucosamine-1-phosphate (GlcNAc-1-P), which is converted into UDP-GlcNAc by the transfer of uridine 5-monophosphate (from uridine 5-triphosphate), a reaction catalyzed by the N-terminal domain.
  Evidence for the pathway: by sequence model
